A KEGG ortholog group

## Pathways
- map04900 (map04900)
- Prolactin signaling pathway (map04917)

## Functional classification
- KEGG Orthology (KO) > Brite Hierarchies > Protein families: genetic information processing > Transcription factors
- Transcription factors > Eukaryotic type > Helix-turn-helix > Tryptophan clusters Ets-type

Name of this ortholog: E74-like factor 5
KEGG ortholog K17101
Symbol: ELF5

## Genes in model organisms
- Homo sapiens (human): ELF5
- Mus musculus (house mouse): Elf5
- Rattus norvegicus (rat): Elf5

## References
- Zhou J et al. A novel transcription factor, ELF5, belongs to the ELF subfamily of ETS genes and maps to human chromosome 11p13-15, a region subject to LOH and rearrangement in human carcinoma cell lines. Oncogene 17:2719-32 (1998) PMID:9840936
